Reaction: thiosulfate + a [SoxY protein]-L-cysteine + 2 an oxidized c-type cytochrome = an S-sulfosulfanyl-L-cysteine residue + 2 H(+) + 2 a reduced c-type cytochrome
Mass and charge balanced.

The same reaction in each source database:
- MetaCyc: a [SoxY protein]-L-cysteine + thiosulfate + 2 an oxidized c-type cytochrome => a [SoxY protein]-S-sulfosulfanyl-L-cysteine + 2 a reduced c-type cytochrome + 2 H+

Names: SoxXA; L-cysteine S-thiosulfotransferase
EC numbers: 2.8.5.2 (L-cysteine S-thiosulfotransferase)
Source identifiers: MetaCyc RXN-11951
MetaNetX MNXR140237
